Compound: Ribonucleoside diphosphate
KEGG compound C03723
Also called: Ribonucleoside 5'-diphosphate

Properties
- Formula: C5H11O10P2R

Reactions
- 2'-Deoxyribonucleoside diphosphate + Thioredoxin disulfide + H2O <=> Ribonucleoside diphosphate + Thioredoxin (R04294, EC 1.17.4.1)
- 2'-Deoxyribonucleoside diphosphate + Tryparedoxin disulfide + H2O <=> Ribonucleoside diphosphate + Tryparedoxin (R08363, EC 1.17.4.1)
- 2'-Deoxyribonucleoside diphosphate + Trypanothione disulfide + H2O <=> Ribonucleoside diphosphate + Trypanothione (R08364, EC 1.17.4.1)

Comment
- Generic compound in reaction hierarchy

Cross-references
- PubChem: 6488
